Reaction: fusicocca-2,10(14)-diene-8beta,16-diol (MNXM147108) + an oxidized flavin (MNXM729100) + H2O (WATER) = fusicocca-2,10(14)-diene-8beta-ol (MNXM148248) + a reduced flavin (MNXM728238) + O2 (MNXM735438)
Not balanced or not checked.
Compounds:
- fusicocca-2,10(14)-diene-8beta,16-diol (MNXM147108; metacycM:CPD-16827), C20H32O2, charge 0, SMILES CC(C)C1=C2CC(O)[C@H](C)[C@@H]3CCC(CO)=C3C[C@@]2(C)CC1
- an oxidized flavin (MNXM729100; chebi:60531), C12H8N4O2*, charge -1, SMILES [*]N1C2=CC(C)=C(C)C=C2N=C2C(=O)[N-]C(=O)N=C21
- H2O (WATER; mnx:WATER), H2O, charge 0, SMILES [H]O[H]
- fusicocca-2,10(14)-diene-8beta-ol (MNXM148248; metacycM:CPD-16826), C20H32O, charge 0, SMILES CC1=C2C[C@@]3(C)CCC(C(C)C)=C3CC(O)[C@H](C)[C@@H]2CC1
- a reduced flavin (MNXM728238; chebi:62787), C12H11N4O2*, charge 0, SMILES [*]N1C2=CC(C)=C(C)C=C2NC2=C1NC(=O)NC2=O
- O2 (MNXM735438; chebi:15379), O2, charge 0, SMILES O=O

The same reaction in each source database:
- MetaCyc: fusicocca-2,10(14)-diene-8beta-ol + a reduced [NADPH-hemoprotein reductase] + dioxygen => fusicocca-2,10(14)-diene-8beta,16-diol + an oxidized [NADPH-hemoprotein reductase] + H2O

Names: fusicocca-2,10(14)-diene-8beta-ol 16-hydroxylase
EC numbers: 1.14.14
Source identifiers: MetaCyc RXN-15592
MetaNetX MNXR119474
